Ortholog: N-acetylneuraminate 9-O-acetyltransferase
KEGG ortholog K03377
Symbol: CASD1
EC: 2.3.1.45

Reactions catalysed
  Acetyl-CoA + CMP-N-acetylneuraminate <=> CoA + CMP-N-acetyl-9-O-acetyl-beta-neuraminate (R13416)

Functional classification
  KEGG Orthology (KO) > Not Included in Pathway or Brite > Unclassified: metabolism > Enzymes with EC numbers
  Enzymes > 2. Transferases > 2.3  Acyltransferases > 2.3.1  Transferring groups other than aminoacyl groups > 2.3.1.45  N-acetylneuraminate 9-O-acetyltransferase

Genes in model organisms
  Homo sapiens (human): CASD1
  Mus musculus (house mouse): Casd1
  Drosophila melanogaster (fruit fly): CG2938
  Arabidopsis thaliana (thale cress): RWA4, RWA3, RWA2, RWA1
  Rattus norvegicus (rat): Casd1
  Danio rerio (zebrafish): casd1
  Oryza sativa japonica (Japanese rice): 4326670, 4332646, 4339732

Cross-references
  GO: 0047186

References
  Baumann AM et al. 9-O-Acetylation of sialic acids is catalysed by CASD1 via a covalent acetyl-enzyme intermediate. Nat Commun 6:7673 (2015) doi:10.1038/ncomms8673
